MNXR172023: reaction in the MetaNetX namespace

Reaction: 12 NADH + 3 succinate = 4 pyruvate + 12 NAD(+)
Not balanced or not checked.
Compounds:
- NADH (MNXM10; chebi:57945), C21H27N7O14P2, charge -2, SMILES NC(=O)C1=CN([C@@H]2O[C@H](COP(=O)([O-])OP(=O)([O-])OC[C@H]3O[C@@H](N4C=NC5=C4N=CN=C5N)[C@H](O)[C@@H]3O)[C@@H](O)[C@H]2O)C=CC1
- succinate (MNXM25; chebi:30031), C4H4O4, charge -2, SMILES O=C([O-])CCC(=O)[O-]
- pyruvate (MNXM23; chebi:15361), C3H3O3, charge -1, SMILES CC(=O)C(=O)[O-]
- NAD(+) (MNXM8; chebi:57540), C21H26N7O14P2, charge -1, SMILES NC(=O)C1=CC=C[N+]([C@@H]2O[C@H](COP(=O)([O-])OP(=O)([O-])OC[C@H]3O[C@@H](N4C=NC5=C4N=CN=C5N)[C@H](O)[C@@H]3O)[C@@H](O)[C@H]2O)=C1

The same reaction in each source database:
- SABIO-RK 14112: Pyruvate + 3 NAD+ = 3 NADH + 0.75 Succinate
